Organism: Homo sapiens

Receptors in cell-cell communication lists:
GABBR1 (Gamma-aminobutyric acid type B receptor subunit 1): listed by CellChatDB v2; GABA-B signalling; non-protein signaling; PMID 32871173, 30541966
GABBR2 (Gamma-aminobutyric acid type B receptor subunit 2): listed by CellChatDB v2; GABA-B signalling; non-protein signaling; PMID 32871173, 30541966
GABRA1+GABRB2: listed by CellChatDB v2; GABA-A signalling; non-protein signaling; PMID 34417930, 23038269
GABRA1+GABRB2+GABRD: listed by CellChatDB v2; GABA-A signalling; non-protein signaling; PMID 34417930, 23038269
GABRA1+GABRB2+GABRG2: listed by CellChatDB v2; GABA-A signalling; non-protein signaling; PMID 34417930, 23038269
GABRA1+GABRB3: listed by CellChatDB v2; GABA-A signalling; non-protein signaling; PMID 34417930, 23038269
GABRA1+GABRB3+GABRG2: listed by CellChatDB v2; GABA-A signalling; non-protein signaling; PMID 34417930, 23038269
GABRA2+GABRB3+GABRG2: listed by CellChatDB v2; GABA-A signalling; non-protein signaling; PMID 34417930, 23038269
GABRA3+GABRB3+GABRE: listed by CellChatDB v2; GABA-A signalling; non-protein signaling; PMID 34417930, 23038269
GABRA3+GABRB3+GABRG2: listed by CellChatDB v2; GABA-A signalling; non-protein signaling; PMID 34417930, 23038269
GABRA3+GABRB3+GABRQ: listed by CellChatDB v2; GABA-A signalling; non-protein signaling; PMID 34417930, 23038269
GABRA4+GABRB2+GABRD: listed by CellChatDB v2; GABA-A signalling; non-protein signaling; PMID 34417930, 23038269
GABRA4+GABRB3+GABRD: listed by CellChatDB v2; GABA-A signalling; non-protein signaling; PMID 34417930, 23038269
GABRA4+GABRB3+GABRG2: listed by CellChatDB v2; GABA-A signalling; non-protein signaling; PMID 34417930, 23038269
GABRA5+GABRB3+GABRG2: listed by CellChatDB v2; GABA-A signalling; non-protein signaling; PMID 34417930, 23038269
GABRA6+GABRB3+GABRD: listed by CellChatDB v2; GABA-A signalling; non-protein signaling; PMID 34417930, 23038269
GABRA6+GABRB3+GABRG2: listed by CellChatDB v2; GABA-A signalling; non-protein signaling; PMID 34417930, 23038269

Ligand: SLC6A12+GAD2